Organism: Saccharolobus solfataricus (strain ATCC 35092 / DSM 1617 / JCM 11322 / P2) (Sulfolobus solfataricus)

Member: Pyridoxal 5'-phosphate synthase subunit PdxS, gene pdxS (SSO0570), UniProt Q9UWX3, EC 4.3.3.6
  aldehydo-D-ribose 5-phosphate + D-glyceraldehyde 3-phosphate + L-glutamine = pyridoxal 5'-phosphate + L-glutamate + phosphate + 3 H2O + H(+) [RHEA:31507]
  Evidence for the pathway: by sequence model
Member: Pyridoxal 5'-phosphate synthase subunit PdxT, gene pdxT (SSO0571), UniProt Q9UWX4, EC 4.3.3.6, 3.5.1.2
  aldehydo-D-ribose 5-phosphate + D-glyceraldehyde 3-phosphate + L-glutamine = pyridoxal 5'-phosphate + L-glutamate + phosphate + 3 H2O + H(+) [RHEA:31507]
  L-glutamine + H2O = L-glutamate + NH4(+) [RHEA:15889]
  Evidence for the pathway: by sequence model

Pathway: pyridoxal 5'-phosphate biosynthesis (cofactor biosynthesis) in Saccharolobus solfataricus (strain ATCC 35092 / DSM 1617 / JCM 11322 / P2) (Sulfolobus solfataricus).
